Caption: Carnitine biosynthetic pathway. Abbreviation: enzymes: 1, S-adenosyl methionine: ε-N-lysine methyltransferase; 2, protease (lysosomes); 3, ε-N-trimethyllysine dioxygenase (TMLD*) (mitochondria); 4, β-hydroxy-ε-N-trimethyllysine aldolase (HTMLA) (cytosol); 5, 4-N-trimethylaminobutyraldehyde dehydrogenase (TMABA-DH) (cytosol); 6, γ-butyrobetaine dioxygenase (BBD*) (cytosol); second substrates and products: (a) S-adenosyl methionine (SAM)→ S-adenosyl homocysteine (SAH); (b) 2-ketoglutarate + 02 →succinate + C02; (d) NAD+ → NADH + H+; (e) 2-ketoglutarate + 02 → succinate + C02; coenzymes: (b) vitamin C, iron; (c) pyridoxal phosphate; (e) vitamin C, iron. * genetically determined enzyme deficiency.
Paper: Potential Role of L-Carnitine in Autism Spectrum Disorder. Alina Kępka, et al. J Clin Med. 2021 Mar;10(6):1202. PMC8000371, F3
Pathway figure: Role of L-Carnitine in Autism Spectrum Disorder
